# Phenyl-N-(sulfonatooxy)methanimidothioate <=> Benzyl isothiocyanate + Sulfate
KEGG reaction R13782

## Equation
Phenyl-N-(sulfonatooxy)methanimidothioate <=> Benzyl isothiocyanate + Sulfate
